nucleoside deoxyribosyltransferase (EC 2.4.2.6): catalytic mechanism

Nucleoside 2'-deoxyribosyltransferase catalyses cleavage of the 2'-deoxyribosyl-nucleoside glycosidic bond through the formation of a covalent deoxyribosyl-enzyme intermediate. The enzyme is found in various Lactobacilli species where it participates in nucleoside recycling. There is considerable interest for nucleoside 2'-deoxyribosyltransferase to be used as an industrial biocatalyst in creating natural and non-natural nucleosides.
Reference protein: Nucleoside deoxyribosyltransferase, ntd (Q9R5V5) of Lactobacillus leichmannii
Reaction: 2'-deoxyadenosine (CHEBI:17256) + cytosine (CHEBI:16040) => 2'-deoxycytidine (CHEBI:15698) + adenine (CHEBI:16708)

Mechanism proposal 1 (rating 3 of 3): The mechanism is thought the proceed via double displacement, resulting in retention of stereochemical configuration in the product, much like the retaining glycosidases. The catalytic nucleophile Glu98 attacks at the scissile glycosidic bond of 2'-deoxyribose-nucleoside, forming an enzyme-substrate intermediate which then collapses on attack by the second base, forming a new deoxyribosyl nucleoside. Asp92 is thought to act as a general acid to the departing glycosidic oxygen while Asp72 stabilises the oxo-carbenium character transition state. It is then proposed for the incoming nucleobase act as a nucleophile to form a new 2'-deoxyribonucleoside. What is still unclear is whether the mechanism is Sn1, with oxocarbenium ion intermediates or Sn2 through a oxocarbenium ion like transition state. More research is needed to identify this and also the exact nature attack of the nucleobase in the latter part of the mechanism.
Step 1. 
References: Crystal structures of nucleoside 2-deoxyribosyltransferase in native and ligand-bound forms reveal architecture of the active site (PMID:8805514); Identification of the Active Site Nucleophile in Nucleoside 2-Deoxyribosyltransferase as Glutamic Acid 98 (PMID:7797550); Active Site Amino Acids That Participate in the Catalytic Mechanism of Nucleoside 2`-Deoxyribosyltransferase (PMID:8617773); New insights on nucleoside 2'-deoxyribosyltransferases: a versatile biocatalyst for one-pot one-step synthesis of nucleoside analogs. (PMID:23529679); doi:10.1016/0959-440X(94)90271-2

Catalytic residues:
- Tyr7 (Tyr7 in PDB 1f8x chain A, CATH 3.40.50.450): electrostatic stabiliser
- Glu98 (Glu98 in PDB 1f8x chain A, CATH 3.40.50.450): covalently attached, electrostatic stabiliser
- Asp72 (Asp72 in PDB 1f8x chain A, CATH 3.40.50.450): electrostatic stabiliser
- Asp92 (Asp92 in PDB 1f8x chain A, CATH 3.40.50.450): proton donor, proton shuttle (general acid/base)
